Protein YrdA (yrdA, b3279, UniProt P0A9W9)

Organism: Escherichia coli K-12 MG1655
General function: zinc ion binding

Gene Ontology
Function: zinc ion binding